NAD(+) biosynthesis in Aspergillus candidus

Class: Cofactor biosynthesis

Sub-pathway: quinolinate from L-kynurenine
Step 1 of 3: Kynurenine 3-monooxygenase acdD, gene acdD, UniProt A0A2I2F284, EC 1.14.13.9
  L-kynurenine + NADPH + O2 + H(+) = 3-hydroxy-L-kynurenine + NADP(+) + H2O [RHEA:20545] PMID:35748771
  Cofactors: FAD
  Location: Mitochondrion outer membrane
  Function: Indoleamine 2,3-dioxygenase; part of the gene cluster that mediates the biosynthesis of aspcandine, a pyrrolobenzazepine alkaloid (PubMed:35748771). Initially, the indoleamine 2,3-dioxygenase acdA accepts L-tryptophan and performs the oxidative opening of the indole ring to yield N'-formyl-L-kynurenine, which undergoes the spontaneous deformylation reaction to provide L-kynurenine (PubMed:35748771). The kynurenine 3-monooxygenase acdD then hydroxylates L-kynurenine to afford 3-hydroxy-L-kynurenine (PubMed:35748771). 3-hydroxy-L-kynurenine is activated by the A domain of the NRPS-PKS acdB and subsequently loaded onto the enzyme (PubMed:35748771). The KS domain conducts the decarboxylative condensation of the 3-hydroxy-L-kynurenyl and malonyl moieties, and subsequent nucleophilic attacks by the two amino groups would occur nonenzymatically at two distinct positions, achieving the chain release and the construction of the tricyclic system (PubMed:35748771). Finally, the dehydration reaction completes the biosynthesis to yield aspcandine (PubMed:35748771).
  Evidence for the pathway: by sequence model
